MNXR181172: alcohol dehydrogenase [NAD(P)+]

Reaction: NADP(+) (MNXM5) + (-)-cis-carveol (MNXM6487) = (S)-(-)-citronellal (MNXM6560) + NADPH (MNXM738702)
Not balanced or not checked.
EC numbers: 1.1.1.71 (alcohol dehydrogenase [NAD(P)(+)])

The same reaction in each source database:
- ModelSEED rxn35836 (alcohol dehydrogenase [NAD(P)+]; ALCOHOL-DEHYDROGENASE-NADP+-RXN.c.metaexp.CPD-10050_CPD-7986_NADP_NADPH; alcohol dehydrogenase [NAD(P)]; alcohol:NAD(P)+ oxidoreductase; aldehyde reductase (NADPH/NADH); retinal reductase): NADP + 3 H+ + (4R,6R)-cis-Carveol = NADPH + (S)-(-)-Citronellal
